(Kdo)2-lipid A modification (H. pylori) (MetaCyc pathway; reactions matched in BKMS-react)

-  (EC 3.1.3.M9): alpha-D-Kdo-(2rarr4)-alpha-D-Kdo-(2rarr6)-lipid A (H. pylori) + H2O = alpha-D-Kdo-(2rarr4)-alpha-D-Kdo-(2rarr6)-dephospho-lipid A (H. pylori) + phosphate
   note: natural substrates
   ids: MetaCyc RXN2DNV-8
- lipid A phosphoethanolamine transferase (EC 2.7.8.43): phosphatidylethanolamine + alpha-D-Kdo-(2rarr4)-alpha-D-Kdo-(2rarr6)-dephospho-lipid A (H. pylori) = alpha-D-Kdo-(2rarr4)-alpha-D-Kdo-(2rarr6)-1-PEtN-lipid A (H. pylori) + 1,2-diacyl-sn-glycerol
   note: natural substrates, generic
   ids: MetaCyc RXN2DNV-9
-  (EC 3.2.1): alpha-D-Kdo-(2rarr4)-alpha-D-Kdo-(2rarr6)-1-PEtN-lipid A (H. pylori) + H2O = alpha-D-Kdo-(2rarr6)-PEtN-lipid A (H. pylori) + 3-deoxy-alpha-D-manno-2-octulosonate
   note: natural substrates
   ids: MetaCyc RXN2DNV-10
-  (EC 3.1.3): alpha-D-Kdo-(2rarr6)-PEtN-lipid A (H. pylori) + H2O = alpha-D-Kdo-(2rarr6)-4'-dephospho-1-PEtN-lipid A (H. pylori) + phosphate
   note: natural substrates
   ids: MetaCyc RXN2DNV-11
-  (EC 3.1.1.M25): alpha-D-Kdo-(2rarr6)-4'-dephospho-1-PEtN-lipid A (H. pylori) + H2O = alpha-D-Kdo-(2rarr6)-tetra-acylated lipid A (H. pylori) + (3R)-3-(tetradecanoyloxy)octadecanoate + H+
   note: natural substrates, generic
   ids: MetaCyc RXN2DNV-12
Gene names in square brackets are Swiss-Prot proteins with that EC number.